MNXR101643: Mannosyl-oligosaccharide 1,2-alpha-mannosidase, Golgi apparatus

Reaction: D-mannose (MNXM1364107) + (alpha-D-mannosyl)5-beta-D-mannosyl-diacetylchitobiosyl-L-asparagine (protein) (MNXM9447) = (alpha-D-mannosyl)6-beta-D-mannosyl-diacetylchitobiosyl-L-asparagine (protein) (MNXM6538) + H2O (WATER)
Not balanced or not checked.
Compounds:
- D-mannose (MNXM1364107; chebi:4208), C6H12O6, charge 0, SMILES OC[C@H]1OC(O)[C@@H](O)[C@@H](O)[C@@H]1O
- (alpha-D-mannosyl)5-beta-D-mannosyl-diacetylchitobiosyl-L-asparagine (protein) (MNXM9447; biggM:m5masnB2)
- (alpha-D-mannosyl)6-beta-D-mannosyl-diacetylchitobiosyl-L-asparagine (protein) (MNXM6538; biggM:m6masnB2)
- H2O (WATER; mnx:WATER), H2O, charge 0, SMILES [H]O[H]

The same reaction in each source database:
- BiGG MM6B2g (Mannosyl-oligosaccharide 1,2-alpha-mannosidase, Golgi apparatus): (alpha-D-mannosyl)5-beta-D-mannosyl-diacetylchitobiosyl-L-asparagine (protein) + D-Mannose = H2O H2O + (alpha-D-mannosyl)6-beta-D-mannosyl-diacetylchitobiosyl-L-asparagine (protein)
